Curated chemical-gene interactions, Comparative Toxicogenomics Database
Organism: Danio rerio

The compound analog results in decreased expression of mRNA:
- abca1b (PMID 33993092)

Effects on cell and tissue processes:
- the compound analog results in decreased cellular metabolic process, in Liver, Cell Line (PMID 33993092)
- the compound analog affects lipid metabolic process, in Liver, Cell Line (PMID 33993092)
- [the compound analog affects lipid metabolic process] which affects the secretion of Lipids, in Liver, Cell Line (PMID 33993092)
- the compound inhibits the reaction [triphenyl phosphate results in increased pericardium morphogenesis], in Embryo, Nonmammalian, Pericardium (PMID 29529285)
- the compound analog affects triglyceride metabolic process, in Liver, Cell Line (PMID 33993092)

Compound: bisphenol A diglycidyl ether (MeSH C019273)
